The Brachyspira holin (B-Hol) Family (TC 1.E.55)
================================================

Transporter Classification Database family. Class 1: Channels/Pores; subclass 1.E: Holins.

VSH-1 is a mitomycin C-inducible prophage of the anaerobic spirochete, Brachyspira hyodysenteriae. Purified VSH-1 virions are noninfectious, contain random 7.5-kb fragments of the bacterial genome, and mediate generalized transduction of B. hyodysenteriae cells, showing that they represent a Gene Transfer Agent (GTA) (Matson et al. 2005). VSH-1 genes spanned 16.3 kb of the B. hyodysenteriae chromosome and were flanked by bacterial genes. VSH-1 identified genes and unidentified, intervening open reading frames, were consecutively organized in head (seven genes), tail (seven genes), and lysis (four genes) clusters in the same transcriptional direction. Putative lysis genes encoding endolysin (Lys) and holin proteins were identified from sequence and structural similarities of their translated protein products with GenBank bacteriophage proteins. Recombinant Lys protein hydrolyzed peptidoglycan purified from B. hyodysenteriae cells. The identified VSH-1 genes exceed the DNA capacity of VSH-1 virions and do not encode traditional bacteriophage early functions involved in DNA replication. These genome properties explain the noninfectious nature of VSH-1 virions and confirm its resemblance to known prophage-like, GTAs of other bacterial species, such as the GTA from Rhodobacter capsulatus.